MMFT-2 (cpd47964) in ModelSEED biochemistry

formula C26H37NO13, charge 0, mass 571.577; SMILES CO[C@H]1[C@H](O[C@H]2[C@H](O)[C@@H](O)[C@H](Oc3ccc(CC4NC(=O)C(=O)C4(C)C)cc3)O[C@@H]2CO)O[C@H](CO)[C@@H](O)[C@@H]1O; InChIKey TVFLGXFAIRHPNH-GTAOGKTBSA-N

Synonyms: (2-O-methyl-beta-D-glucosyl)-(1->4)-(beta-D-glucosyl)-O-mycofactocinone

MetaCyc CPD-22889

Formed in:
- S-Adenosyl-L-methionine + MFT-2 <=> S-Adenosyl-homocysteine + H+ + MMFT-2 (rxn57154)
Consumed in:
- UDP-glucose + MMFT-2 <=> UDP + H+ + MMFT-3 (rxn59022)